Nuclear mitotic cohesin complex
Organism: Caenorhabditis elegans
Complex Portal accession: CPX-967
Also called: Cohesin complex

Required for sister chromatid cohesion during cell division, which enables cells to attach sister kinetochores to microtubules with opposing polarity (bi-orientation) and subsequently resists the tendency of these microtubules to pull chromatids toward opposite spindle poles. Before the commencement of replication, the cohesin complex is loaded onto DNA. The arms of the him-1 and smc-3 molecules embrace the DNA, thereby forming a ring. The head domains of him-1 and smc-3 are locked together by scc-1. Cohesion might be generated as the replication fork passes through the ring, entrapping both sister chromatids inside. At the metaphase to anaphase transition, scc-1 is cleaved by separase, thereby opening the lock of the him-1 and smc-3 head domains. The ring opens and sister chromatids can be pulled to opposite spindle poles.

Properties: Him-1 and smc-3 form a heterodimer with intramolecular coiled coils. Scc-1 bridges the head domains of him-1 and smc-3 and links them to scc-3.

Gene Ontology: MIS12/MIND type complex (GO:0000444); nucleus (GO:0005634); chromatin binding (GO:0003682); establishment of mitotic sister chromatid cohesion (GO:0034087)

Components:
- smc-3 (Structural maintenance of chromosomes protein 3, UniProt B2FDA8)
- him-1 (Structural maintenance of chromosomes protein 1, UniProt O01789)
- scc-1 (Sister chromatid cohesion protein 1, UniProt Q19325)
- scc-3 (Cohesin subunit scc-3, UniProt Q19555)

Evidence: physical interaction evidence used in manual assertion (ECO:0000353); intact:EBI-336224
References: PMID 12827206